Proposed mechanism by which TBI alters hypothalamic-pituitary growth hormone (GH) Axis
Making Sense of Gut Feelings in the Traumatic Brain Injury Pathogenesis. Luiz Fernando Freire Royes, et al. Neurosci Biobehav Rev. ;102:345-361. PMC6590912, F2

Proposed mechanism by which TBI alters hypothalamic-pituitary growth hormone (GH) Axis. TBI-induced chronic growth hormone deficiency (GHD) is characterized by metabolic abnormalities associated with decreased IGF-1 synthesis. The presence of low plasma GH decreases the hepatic IGF-1 synthesis via dysregulation of the GH receptor, JAK2 and STAT5 pathways. Early hepatic inflammation after TBI also activates the hepatic toll like receptors (TLR-4) that leads to nuclear translocation of the transcription factor NF-κB, TNF-αreceptor upregulation and TNF-α increase. This systemic inflammation could induce insulin resistance by stimulating cytokines receptors and JNK pathway that leads to serine/threonine phosphorylation of IRS1, TNF-α and mitochondrial ROS production. It is recognized that the growth hormone GH/IGF system is involved in metabolism manifestations. In turn, TBI-induced GH/IGF-1 deficiency may be associated with visceral obesity that leads to systemic inflammation and ROS production. Low plasma IGF-1 induces β-cell exhaustion and consequently peripheral insulin resistance by dysregulation of the IGF-1 receptor, PDE and PKA pathway.

Text mining of the figure suggests these Homo sapiens genes: IGH, IGF1, JAK2, JAK1, JAK3, TYK2, STAT5A, STAT5B, STAT1, STAT6, STAT2, STAT3, STAT4, PDE1A, PDE2A, PDE4A, PDE4D, PDE8A, PDE6B, PDE8B, PDE1C, PDE3A, PDE3B, PDE4B, PDE4C, PDE6A, PDE6C, PDE7A, PDE9A, PDE1B, PDE10A, PDE7B, PDE11A, PRKACG, PRKAR1A, PRKAR2A, PRKAR2B, PRKACA, PRKACB, PRKAR1B
